sulfolactate degradation III

Source: MetaCyc pathway diagram

Processes:
1. A + 3-sulfolactate => 3-sulfopyruvate + A(H2)
   catalysed by: SlcD
2. glu + 3-sulfopyruvate => L-cysteate + 2-oxoglutarate
   catalysed by: SerC; L-cysteate aminotransferase
3. H2O + L-cysteate => pyruvate + sulfite + H+ + ammonium
   catalysed by: CuyA

Identifier: PWY-6638
